Text mining of the figure suggests these Homo sapiens genes: CERK, DES, ARSA
Text mining of the figure suggests these Mus musculus genes: oh, Spt, Cerk, Des, Arsa

Caption: Synthesis and metabolism of sphingolipids and ceramides. (A) De novo synthesis of sphingolipids begins with the condensation of serine and palmitate to 3-ketosphinganine, which is reduced to sphinganine. Ceramide synthase catalyzes the N-acylation of sphinganine to dihydroceramide, which forms ceramide after desaturation. SPT: serine palmitoyltransferase; KSA-reductase: 3-ketosphinganine reductase; DES: dihydroceramide desaturase; SphK: sphingosine kinase; S1P phosphatase: sphingosine 1-phosphate phosphatase; 2EHD: (2E)-hexadecenal; CERK: ceramide kinase. (B) Salvage pathway of ceramide generation. Sphingomyelin and cerebroside are produced from ceramide. They can be trafficked to the acidic compartments, including late endosomes or lysosomes, and hydrolyzed to ceramide and sphingosine, which is then recycled to produce ceramide. Monoglycosylceramides include glucosylceramides (not shown) and galactosylceramides (shown). The latter can be reversibly converted to sulfatide by cerebroside sulfotransferase (CST) or back to cerebroside by arylsulfatase A (ARSA, cerebroside sulfatase).
Paper: Targeting Ceramides and Adiponectin Receptors in the Islet of Langerhans for Treating Diabetes. Wen-hong Li. Molecules. 2022 Sep;27(18):6117. PMC9502927, F1
Pathway figure: Targeting Ceramides and Adiponectin Receptors in the Islet of Langerhans for Treating Diabetes
